EC 3.5.99.10: 2-iminobutanoate/2-iminopropanoate deaminase

Reaction catalysed:
- 2-iminobutanoate + H2O = 2-oxobutanoate + NH4(+)
- 2-iminopropanoate + H2O = pyruvate + NH4(+)
Other names: enamine/imine deaminase
Comments:
- This enzyme, which has been found in all species and tissues examined, catalyzes the hydrolytic deamination of imine intermediates formed by several types of pyridoxal-5'-phosphate-dependent dehydratases, such as EC 4.3.1.19 and EC 4.3.1.17.
- The reactions, which can occur spontaneously, are accelerated to minimize the cellular damage that could be caused by these reactive intermediates.
Class: Hydrolases (EC 3.-.-.-) > Acting on carbon-nitrogen bonds, other than peptide bonds (EC 3.5.-.-) > In other compounds (EC 3.5.99.-)
Rhea reactions: 2-iminobutanoate + H2O = 2-oxobutanoate + NH4(+) (RHEA:39975); 2-iminopropanoate + H2O = pyruvate + NH4(+) (RHEA:40671)
Pathways recorded on its proteins:
- Amino-acid biosynthesis; L-isoleucine biosynthesis; 2-oxobutanoate from L-threonine (7)

Swiss-Prot proteins (13 in 13 organisms):
- Arabidopsis thaliana (Mouse-ear cress): RIDA (Q94JQ4)
- Bacillus subtilis (strain 168): ridA (P37552)
- Bos taurus (Bovine): RIDA (Q3T114)
- Capra hircus (Goat): RIDA (P80601)
- Dermatophagoides farinae (American house dust mite): MAG133 (A0A1J1DL12)
- Escherichia coli (strain K12): ridA (P0AF93)
- Escherichia coli O6:H1 (strain CFT073 / ATCC 700928 / UPEC): yjgF (P0AF94)
- Homo sapiens (Human): RIDA (P52758)
- Mus musculus (Mouse): Rida (P52760)
- Pyrococcus furiosus (strain ATCC 43587 / DSM 3638 / JCM 8422 / Vc1): ridA (Q8U308)
- Rattus norvegicus (Rat): Rida (P52759)
- Salmonella typhimurium (strain LT2 / SGSC1412 / ATCC 700720): ridA (Q7CP78)
- Shigella flexneri: yjgF (P0AF95)
